EC 1.14.11.B18: chalcone 3-hydroxylase (BRENDA)
Synonyms: Cyp75B

Schlangen, K.; Miosic, S.; Halbwirth, H. Allelic variants from Dahlia variabilis encode with functional differences in chalcone 3-hydroxylase activity (2010), Arch. Biochem. Biophys., 494, 40-45 .
Organisms: Dahlia pinnata
Protein: D3IWE6 (D3IWE6 i.e. allele 2, enzyme additionally catalyzes the reaction of EC 1.14.14.82)
Substrates and products: isoliquiritigenin + 2-oxoglutarate + O2 -> butein + succinate + CO2 (hydroxylation in position 3, i.e. reaction of chalcone 3-hydroxylase); naringenin chalcone + 2-oxoglutarate + O2 -> eriodictyol chalcone
KM: 0.0039 mM for isoliquiritigenin (pH 7.5, 30°C)
Variants: V425A (complete loss of the ability th hydroxylate isoliquiritigenin in position 3)
pH optimum: 7.5
Names used: Cyp75B